Text mining of the figure suggests these Homo sapiens genes: PRKACB, FGF2, MECOM, FGF9
Text mining of the figure suggests these Mus musculus genes: Prkacb, Fgf2, Mecom, Fgf9

Caption: The pooled microarray datasets downloaded from NCBI were used to identify the relationship of these candidate genes. The genes in the upstream of the network were assumed to be less variant, so coefficient of variation (CV) of each gene (presented in percent) was calculated to determine its site in the regulatory network. Besides, Spearman’s rank correlation coefficients (-1 to 1) of the desired gene pairs decide whether they were negative/positive control with significance level p<0.05. Number of patients = 653. The red lines or arrows represent significant correlation (P-value <0.05). Coefficient of variation in red, correlation coefficient in blue and P-value in green.
Paper: Prediction of novel target genes and pathways involved in irinotecan-resistant colorectal cancer. Precious Takondwa Makondi, et al. PLoS One. 2017;12(7):e0180616. PMC5531462, F6
Pathway figure: Prediction of novel target genes and pathways involved in irinotecan-resistant colorectal cancer
